Caption: Riboflavin biosynthetic pathway and genetic basis in representative bacterial species. (A) Riboflavin (RF) is synthesized from one molecule of GTP and two molecules of ribulose-5-phosphate (R5P). Note that the first dedicated reactions for GTP and R5P are catalyzed by RibA and RibB, respectively. (B) Genomic context of riboflavin biosynthesis genes in representative bacterial species. Gene color is based on function. Gray genes are not involved in riboflavin biosynthesis but are included to show their shared genomic context. A forward slash indicates that genes are not adjacent on the chromosome. RFN elements, denoted by black circles, were predicted by Vitreschak and coworkers (), with the exception of the B. subtilis RFN element, which was demonstrated experimentally (). Genome abbreviations: BS, Bacillus subtilis subsp. subtilis 168; SO, Shewanella oneidensis MR-1; EC, Escherichia coli MG1655; VP, Vibrio parahaemolyticus RIMD 2210633; PP, Pseudomonas putida KT2440; BC, Burkholderia cenocepacia PC184; HP, Helicobacter pylori 83; CJ, Campylobacter jejuni NCTC11168.
Paper: Description of a Riboflavin Biosynthetic Gene Variant Prevalent in the Phylum Proteobacteria. Evan D. Brutinel, et al. J Bacteriol. 2013 Dec;195(24):5479-5486. PMC3889622, Fig 1
Pathway figure: Riboflavin biosynthetic pathway and genetic basis in representative bacterial species
